Pathway: L-tryptophan biosynthesis
Organism: Synechococcus elongatus (strain ATCC 33912 / PCC 7942 / FACHB-805) (Anacystis nidulans R2)

Class: Amino-acid biosynthesis

Sub-pathway: L-tryptophan from chorismate
Step 2 of 5: Anthranilate phosphoribosyltransferase, gene trpD (Synpcc7942_2123), UniProt Q31LB6, EC 2.4.2.18
  N-(5-phospho-beta-D-ribosyl)anthranilate + diphosphate = 5-phospho-alpha-D-ribose 1-diphosphate + anthranilate [RHEA:11768]
  Cofactors: Mg(2+)
  Evidence for the pathway: by sequence model
Step 3 of 5: N-(5'-phosphoribosyl)anthranilate isomerase, gene trpF (Synpcc7942_0408), UniProt Q31R79, EC 5.3.1.24
  N-(5-phospho-beta-D-ribosyl)anthranilate = 1-(2-carboxyphenylamino)-1-deoxy-D-ribulose 5-phosphate [RHEA:21540]
  Evidence for the pathway: by sequence model
Step 4 of 5: Indole-3-glycerol phosphate synthase, gene trpC (Synpcc7942_1197), UniProt Q8KPR4, EC 4.1.1.48
  1-(2-carboxyphenylamino)-1-deoxy-D-ribulose 5-phosphate + H(+) = (1S,2R)-1-C-(indol-3-yl)glycerol 3-phosphate + CO2 + H2O [RHEA:23476]
  Evidence for the pathway: by sequence model
Step 5 of 5: Tryptophan synthase alpha chain, gene trpA (Synpcc7942_0411), UniProt Q31R76, EC 4.2.1.20
  (1S,2R)-1-C-(indol-3-yl)glycerol 3-phosphate + L-serine = D-glyceraldehyde 3-phosphate + L-tryptophan + H2O [RHEA:10532]
  Function: The alpha subunit is responsible for the aldol cleavage of indoleglycerol phosphate to indole and glyceraldehyde 3-phosphate.
  Evidence for the pathway: by sequence model
